Brassinosteroid Signaling, Crosstalk and, Physiological Functions in Plants Under Heavy Metal Stress
Brassinosteroid Signaling, Crosstalk and, Physiological Functions in Plants Under Heavy Metal Stress. Jaspreet Kour, et al. Front Plant Sci. 2021;12:608061. PMC8024700, F4

Different doses of Brassinosteroid regulates the opening and closing of stomata: at low concentration of BR activate respiratory burst oxidase homolog (RBOH) which further increases the level of H2O2 resulting in opening of stomata whereas at high concentration, it causes the accumulation of H2O2 and also reducing the uptake of K+ ions in guard cells lead to the activation of abscisic acid (ABA) cause closure of stomata (). Brassinosteroid hormone received by a specific receptor, brassinosteroid insensitive1 (BR1), on plasma membrane. Furthermore, there is increase in Ca2+ infux that activates the NADPH oxidase and then bind with EF-motif of RBOH enhancing the production of ROS (); another pathway is upregulation of mitogen-activated protein kinase (MAPK) which further scavenge the reactive oxygen species (ROS); BR also stimulates the production of nitric oxide (NO) resulting the enhancement in antioxidative defense system ().
